Text mining of the figure suggests these Homo sapiens genes: KLHL27, DAP, LPA

Caption: Model for biosynthesis of sterols and other isoprenoids in rice roots. Two independent pathways produce IPP, the precursor of all isoprenoids: the cytosolic acetate/mevalonate (MVA) pathway and the plastidial non-MVA methylerythritol 4-phosphate (MEP) pathway. Figure was compiled by reference to of , of , and of . Thicker arrows or bold letters in cytosol indicate presumed high concentrations of metabolites under dark conditions with mevalonate and glucose supplied (this study; see Discussion). Glycolysis, MVA, and MEP pathways are shown in orange, green, and blue letters, respectively. Purple dashed arrow shows biosynthetic pathway to phytosterol via lanosterol in dicots. ①, localization of HMGR at endoplasmic reticulum (ER) membrane and partially at spherical small vesicles (); ②, localization of HMGR at plastid membrane (); ③, localization site of OBT 14DM at ER membrane (); ④, greater inhibition of cytosolic IPP partitioning from the cytosol to the plastid by Al treatment in Al-sensitive Ko under DMG than under L; ⑤, Δ5,7-sterol Δ7-reductase encoded by DWARF5; ⑥, sterol-Δ22-desaturase encoded by CYP710A1; DAP, dihydroxyacetone phosphate; DMAPP, dimethylallyl diphosphate; DXP, 1-deoxy-D-xylulose-5-phosphate; FPP, farnesyl diphosphate; GA-3P, glyceraldehyde-3-phosphate; GAs, gibberellins; GGPP, geranylgeranyl diphosphate; G3P, glycerol 3-phosphate; GL, galactolipids; GPP, geranyl diphosphate; HMG, 3-hydroxy-3-methylglutaryl-CoA reductase encoding gene; HMGR, HMG reductase; IPP, isopentenyl diphosphate; LPA, lysophosphatidate; MEP, methylerythritol-4-phosphate; P1, stigmasta-5,7,Z-24(241)-trien-3β-ol; P2, ergosta-5,7,24(241)-trien-3β-ol; PEP, phosphoenol pyruvate; PG, phosphatidylglycerol; PL, phospholipids; SnRK1, sucrose non-fermenting 1-related kinase 1; SQD, sulfoquinovosyldiacylglycerol.
Paper: Dark conditions enhance aluminum tolerance in several rice cultivars via multiple modulations of membrane sterols. Tadao Wagatsuma, et al. J Exp Bot. 2018 Jan 23;69(3):567-577. PMC5853495, F7
Pathway figure: Model for biosynthesis of sterols and other isoprenoids in rice roots
